Functions and Molecular Mechanisms of Deltex Family Ubiquitin E3 Ligases in Development and Disease
Functions and Molecular Mechanisms of Deltex Family Ubiquitin E3 Ligases in Development and Disease. Lidong Wang, et al. Front Cell Dev Biol. 2021;9:706997. PMC8424196, F3

Schematic diagram showing DTX family related signaling pathways and interactions in cell development. DTX family proteins regulate cell differentiation via several mechanisms and signaling pathways, such as poly-ubiquitination of HIF1-α and MEKK1, monoubiquitination of Jmjd1c, methylation of histones, and JNK and Wnt signaling pathways. In the regulation of cell anergy, the T cell receptor is activated and monoubiquitination of PKCθ is induced by DTX1, following the alteration of GADD45 β and Cbl-b expression. In the regulation of DNA damage repair, DTX3L promotes the polyubiquitination of the RAP80-BRCA1 complex, monoubiquitination of histones, and STAT1phosphorylation. The combination of DTX2 and PARP1 is also involved with the regulation of DNA damage repair. Upon viral infection, TBK1 is phosphorylated thereby activating the IFN-I pathway. The DTX4, NLRP4, USP38, and TRIP complex inhibits the IFN-I pathway via enhancing polyubiquitination of TBK1, which is also associated with DYRK2 and TRAF3IP3. STAT1, signal transducer and activator of transcription 1; PARP1, Poly (ADP-Ribose) Polymerase 1; HIF1-α, hypoxia inducible factor 1 subunit alpha; MEKK1, mitogen activated protein kinase/ERK kinase 1; Jmjd1c, Jumonji domain containing 1c; JNK, Jun N-terminal Kinase; PKCθ, protein kinase Cθ; GADD45β, growth arrest and DNA damage inducible 45 beta; Cbl-b, Casitas B-lineage lymphoma-b; RAP80, receptor associated protein 80; BRCA1, Breast Cancer 1; TBK1, TANK binding kinase 1; NLRP4, nod-like receptor (NLR) family pyrin domain containing 4; USP38, Ub-specific protease 38; TRIP, TRAF-interacting protein; IFN-I, interferon type I; DYRK2, dual-specificity tyrosine-(Y)-phosphorylation-regulated kinase 2; TRAF3IP3, TNF receptor associated factor 3 interacting protein 3.

Possible Homo sapiens genes, matched automatically to the figure's text: DTX1, FOXP3, DTX2, FABP4, DTX4, PARP1, DTX3L, STAM, TBK1, NLRP4, USP38, IRF3
